Enzyme class EC 5.2.-.-: Isomerases > Cis-trans-isomerases

Members:

- EC 5.2.1.-: Cis-trans isomerases
